Organism: Homo sapiens

Complexes listed under this subunit:
1. AUP1-OS9-SEL1L-UBC6e-UBXD8 complex: OS9, [this subunit], SEL1L, UBE2J1, AUP1 [CORUM; PMID 18711132]
2. HRD1 complex: ERLIN2, HSPA5, HSP90B1, BSG, OS9, SYVN1, [this subunit], ERLEC1, DERL2, FAM8A1, SEL1L, UBE2J1, AUP1 [CORUM; PMID 28411238]

Subunit: FAF2